EDN2 (Homo sapiens): relations recorded in Comparative Toxicogenomics Database
Gene-to-gene relations here were derived automatically, often by joining two papers through a shared chemical. They need not mean that one gene acts on the other.

EDN2 changes the state of MAPK1; MAPK3.
EDN2 has its expression controlled by GPER1 [PMID 19153601]; TGFB1 [PMID 30165855].
EDN2 is affected by 17alpha-ethynylestradiol [PMID 18936297, 20170705, 26865667]; 17beta-estradiol [PMID 19153601, 19484750, 20106945, 25321415, 30165855]; 2-(2-amino-3-methoxyphenyl)chromen-4-one [PMID 12207323]; Arsenic [PMID 11134558]; Delta(9)-tetrahydrocannabinol [PMID 29691375]; N(alpha)-methyl-L-tryptophan [PMID 31054353]; Resveratrol [PMID 23557933, 25888808]; S-(1,2-dichlorovinyl)-L-cysteine [PMID 33725128]; Tungsten carbide [PMID 20105288]; afimoxifene [PMID 19153601]; aldehyde [PMID 25014914]; all-trans-retinoic acid [PMID 15498508]; aristolochic acid A [PMID 33212167]; aspartame [PMID 31655124]; benzo[a]pyrene [PMID 27901495, 32234424, 35870112]; bisphenol A [PMID 20170705]; butanal [PMID 26079696]; cadmium dichloride [PMID 12160620]; cisplatin; cobalt atom [PMID 20105288]; cobalt dichloride [PMID 15948191, 20105288]; cyclosporin A [PMID 20106945]; dimethyl sulfoxide [PMID 15619356]; folic acid [PMID 16898872]; gemcitabine [PMID 17039268].
EDN2 is affected by genistein [PMID 16399490, 26865667, 32186404]; hydroquinone [PMID 31256213]; nickel dichloride [PMID 21455298]; paracetamol [PMID 29067470]; pentanal [PMID 26079696]; propanal [PMID 26079696]; sodium arsenite [PMID 34032870]; tamibarotene [PMID 15498508]; ursodeoxycholic acid [PMID 15691296]; valproic acid [PMID 29154799].